MNXR144561: UGT2_BS

Reaction: 300 UDP + a 1,2-diacyl-3-O-[beta-D-glucopyranosyl-(1->6)-O-beta-D-glucopyranosyl-(1->6)-beta-D-glucopyranosyl]-sn-glycerol = 300 UDP-alpha-D-glucose + 1,2-Diacyl-sn-glycerol
Not balanced or not checked.
Compounds:
- UDP (MNXM1102128; chebi:58223), C9H11N2O12P2, charge -3, SMILES O=C1C=CN([C@@H]2O[C@H](COP(=O)([O-])OP(=O)([O-])[O-])[C@@H](O)[C@H]2O)C(=O)N1
- a 1,2-diacyl-3-O-[beta-D-glucopyranosyl-(1->6)-O-beta-D-glucopyranosyl-(1->6)-beta-D-glucopyranosyl]-sn-glycerol (MNXM7792; metacycM:diacyl-3-Glc-16-Glc-16-Glc-glycerol), C23H36O20*2, charge 0, SMILES [*]C(=O)OC[C@H](CO[C@@H]1O[C@H](CO[C@@H]2O[C@H](CO[C@@H]3O[C@H](CO)[C@@H](O)[C@H](O)[C@H]3O)[C@@H](O)[C@H](O)[C@H]2O)[C@@H](O)[C@H](O)[C@H]1O)OC([*])=O
- UDP-alpha-D-glucose (MNXM1364019; chebi:58885), C15H22N2O17P2, charge -2, SMILES O=C1C=CN([C@@H]2O[C@H](COP(=O)([O-])OP(=O)([O-])O[C@H]3O[C@H](CO)[C@@H](O)[C@H](O)[C@H]3O)[C@@H](O)[C@H]2O)C(=O)N1
- 1,2-Diacyl-sn-glycerol (MNXM738571; seedM:cpd11423), C5H6O5*2, charge 0, SMILES [*]C(=O)OCC(CO)OC([*])=O

The same reaction in each source database:
- ModelSEED rxn05284 (UGT2_BS; UDP-glucosyltransferase (triglucosyl)): 3 UDP-glucose + 0.01 1,2-Diacyl-sn-glycerol = 3 UDP + 3 H+ + 0.01 t12dg_BS
